omptin (EC 3.4.23.49): catalytic mechanism

Outer membrane protease (OmpT) of Escherichia coli is from a family of homologous outer membrane proteases called omptins. They are implicated in the virulence of several pathogenic, gram negative bacteria, and OmpT is associated with urinary tract disease. OmpT preferentially cleaves substrates between two consecutive basic amino acids, and is dependent on the presence of lipopolysaccharide.
Reference protein: Protease 7, ompT (P09169) of Escherichia coli (strain K12)
Reaction: dipeptide (CHEBI:46761) + water (CHEBI:15377) => 2 L-alpha-amino acid (CHEBI:15705)

Mechanism proposal 1 (rating 2 of 3): To initiate the reaction Asp 103 deprotonates a water which activates it to nucleophilically attack the carbonyl carbon. In addition Asp 105 protonates the carbonyl oxygen which results in the formation of the gemdiol intermediate. Asp 103 then protonates the amide nitrogen which weakens the scissile bond and thus when Asp 105 accepts a proton from the gemdiol hydroxyl this results in the collapse of the tetrahedral intermediate and the cleavage of the peptide bond.
Step 1. Asp103 deprotonates a water which activates it to nucleophilically attack the carbon of the carbonyl. Simultaneously Asp 105 protonates the carbonyl oxygen. This results in a gemdiol intermediate.
Step 2. Asp103 protonates the the amide nitrogen of the scissile peptide bond, which is simultaneously and progressively weakened and elongated.
Step 3. Asp105 deprotonates a hydroxyl of the gemdiol intermediate awhich initiates an elimination which results in the cleavage of the peptide bond.
Chemical components: bimolecular nucleophilic addition, overall product formed, native state of enzyme regenerated, unimolecular elimination by the conjugate base, intermediate collapse, heterolysis, overall reactant used, intermediate formation, proton transfer
References: Crystal structure of the outer membrane protease OmpT from Escherichia coli suggests a novel catalytic site (PMID:11566868); OmpT: Molecular Dynamics Simulations of an Outer Membrane Enzyme (PMID:15315948); doi:10.1016/S0959-440X(02)00393-7; Omptin proteins: an expanding family of outer membrane proteases in Gram-negative Enterobacteriaceae. (PMID:17710644)

Mechanism proposal 2 (rating 2 of 3): In this mechanism the water molecule acts in a similar way to the serine in a serine protease. The water is deprotonated by His 232 which is hydrogen bonded to Asp 230 and this will lower the pKa of His 232 so it more willingly accepts a proton from water. Once deprotonated the water will act as a nucleophile and attack the carbonyl carbon to produce an oxyanion intermediate and the negative charge will be stabilised by the oxyanion hole comprised of the amide backbones of Asp 103 and Asp 105. His 232 will protonate the amide nitrogen which causes the tetrahedral intermediate to collapse and this results in the cleavage of the peptide bond and the release of the products.
Step 1. His232 deprotonates a water which activates it to nucleophilically attack the carbonyl carbon.
Step 2. His232 protonates the amide nitrogen which initiates an elimination from the oxyanion that results in the cleavage of the peptide bond.
Chemical components: bimolecular nucleophilic addition, overall product formed, native state of enzyme regenerated, unimolecular elimination by the conjugate base, intermediate collapse, heterolysis, overall reactant used, intermediate formation, proton transfer
References: Crystal structure of the outer membrane protease OmpT from Escherichia coli suggests a novel catalytic site (PMID:11566868); OmpT: Molecular Dynamics Simulations of an Outer Membrane Enzyme (PMID:15315948); doi:10.1016/S0959-440X(02)00393-7; Omptin proteins: an expanding family of outer membrane proteases in Gram-negative Enterobacteriaceae. (PMID:17710644)

Mechanism proposal 3 (rating 1 of 3): Theoretical Mechanism. His 232 activates Ser 119 by acting as a general base. The protonated form of His 232 is stabilised through hydrogen bonding to Asp 230. Ser 119 nucleophilically attacks the scissile peptide bond, forming a negatively charged intermediate. This intermediate is stabilised by the oxyanion hole formed by proton sharing between Asp 103, Asp 105 and possibly a water molecule. When the carbonyl of the substrate is reformed, the leaving group is protonated by His 232. His 232 deprotonates a water molecule which activates it for nucleophilic attack on the carbonyl of the substrate. Another negatively charged, tetrahedral intermediate is formed. On reforming the carbonyl, Ser 119 is the leaving group, and is protonated by His 232.
Step 1. His232 deprotonates Ser119 which activates it to nucleophilically attack the carbon of the carbonyl group.
Step 2. His232 protonates the amide which initiates an elimination from the oxyanion which results in the cleavage of the peptide bond.
Step 3. His232 abstracts a proton from a water which activates it to nucleophilically attack the carbon of the acyl-enzyme bond.
Step 4. The oxyanion initiates an elimination which results in the cleavage if the acyl-enzyme bond and the released Ser119 can then accept a proton from His232 which returns the active site to its native state.
Chemical components: bimolecular nucleophilic addition, enzyme-substrate complex formation, overall product formed, native state of enzyme regenerated, enzyme-substrate complex cleavage, unimolecular elimination by the conjugate base, intermediate collapse, heterolysis, overall reactant used, intermediate formation, proton transfer
References: OmpT: Molecular Dynamics Simulations of an Outer Membrane Enzyme (PMID:15315948); Identification of active site serine and histidine residues inEscherichia coliouter membrane protease OmpT (PMID:10692590); Crystal structure of the outer membrane protease OmpT from Escherichia coli suggests a novel catalytic site (PMID:11566868)

Catalytic residues:
- Asp103 (Asp83 in PDB 1i78 chain A, CATH 2.40.128.90): proton acceptor, proton donor
- Asp105 (Asp85 in PDB 1i78 chain A, CATH 2.40.128.90): proton acceptor, proton donor
- Asp230 (Asp210 in PDB 1i78 chain A, CATH 2.40.128.90): electrostatic stabiliser
- His232 (His212 in PDB 1i78 chain A, CATH 2.40.128.90): proton acceptor, proton donor
- Ser119 (Ala99 in PDB 1i78 chain A, CATH 2.40.128.90): nucleofuge, nucleophile, proton acceptor, proton donor
- Asp103 (Asp83 in PDB 1i78 chain A, CATH 2.40.128.90), main-N: electrostatic stabiliser
- Asp105 (Asp85 in PDB 1i78 chain A, CATH 2.40.128.90), main-N: electrostatic stabiliser
